Organism: Syntrophomonas wolfei subsp. wolfei (strain DSM 2245B / Goettingen)

Sub-pathway: (R)-pantoate from 3-methyl-2-oxobutanoate
Step 1 of 2: 3-methyl-2-oxobutanoate hydroxymethyltransferase, gene panB (Swol_0101), UniProt Q0B0P6, EC 2.1.2.11
  (6R)-5,10-methylene-5,6,7,8-tetrahydrofolate + 3-methyl-2-oxobutanoate + H2O = 2-dehydropantoate + (6S)-5,6,7,8-tetrahydrofolate [RHEA:11824]
  Cofactors: Mg(2+)
  Location: Cytoplasm
  Evidence for the pathway: by sequence model

Sub-pathway: beta-alanine from L-aspartate
Step 1 of 1: Aspartate 1-decarboxylase, gene panD (Swol_0103), UniProt Q0B0P4, EC 4.1.1.11
  L-aspartate + H(+) = beta-alanine + CO2 [RHEA:19497]
  Cofactors: pyruvate
  Location: Cytoplasm
  Evidence for the pathway: by sequence model

Sub-pathway: (R)-pantothenate from (R)-pantoate and beta-alanine
Step 1 of 1: Pantothenate synthetase, gene panC (Swol_0102), UniProt Q0B0P5, EC 6.3.2.1
  (R)-pantoate + beta-alanine + ATP = (R)-pantothenate + AMP + diphosphate + H(+) [RHEA:10912]
  Location: Cytoplasm
  Function: Catalyzes the condensation of pantoate with beta-alanine in an ATP-dependent reaction via a pantoyl-adenylate intermediate.
  Evidence for the pathway: by sequence model

Pathway: (R)-pantothenate biosynthesis (cofactor biosynthesis) in Syntrophomonas wolfei subsp. wolfei (strain DSM 2245B / Goettingen).
